Measles - Homo sapiens (human)
KEGG pathway hsa05162
Organism: Homo sapiens (human) (Eukaryotes > Animals > Mammals > Primates)
Class: Human Diseases > Infectious disease: viral

Measles virus (MV) is highly contagious virus that leads infant death worldwide. Humans are the unique natural reservoir for this virus. MV infection is characterized by virus-induced immune suppression that can lead to increased susceptibility to secondary bacterial and viral infections. The P, V and C proteins act as virulence factors to suppress innate immune response in host by inhibiting signaling for both type I IFN induction and JAK/STAT-mediated interferon-stimulated gene (ISG) induction. Moreover,  H protein expressed on viral particles and binding to SLAM or CD46,  as well as N protein liberated from infected cells and interacting with Fc-gamma R, causes an inhibition of IL-12 synthesis in dendritic cells. IL-12 is a key cytokine inducing cellular immune responses to protect host from the harm caused by pathogenic infections.

Interactions and regulation
- CD46 binds MSN.
- RIGI activates MAVS.
- MAVS activates TRAF3 and CHUK/IKBKB/IKBKG.
- TRAF3 activates the complex of IKBKE + TBK1.
- The complex of IKBKE + TBK1 activates IRF3 by phosphorylation.
- IRF3 induces expression of IFNA1 group (IFNA1, IFNA2, IFNA4, IFNA5, IFNA6, IFNA7, IFNA8, IFNA10, IFNA13, IFNA14, IFNA16, IFNA17, IFNA21) and IFNB1.
- CHUK/IKBKB/IKBKG activates NFKBIA/NFKBIB.
- IFIH1 activates MAVS.
- NFKB1/RELA induces expression of IFNA1 group and IFNB1.
- TLR2/TLR4 activates MYD88.
- MYD88 activates IRAK1/IRAK4.
- IRAK1/IRAK4 activates TRAF6.
- TRAF6 activates the complex of MAP3K7 + TAB2.
- The complex of MAP3K7 + TAB2 activates CHUK/IKBKB/IKBKG by phosphorylation.
- The complex of MAP3K7 + TAB2 indirectly activates MAPK8/MAPK9/MAPK10.
- MAPK8/MAPK9/MAPK10 activates FOS/JUN.
- FOS/JUN induces expression of IL1A/IL1B, IL6 and IL12A/IL12B.
- TLR7/TLR9 activates MYD88.
- IRAK1/IRAK4 activates IRF7.
- IRF7 induces expression of IFNA1 group and IFNB1.
- IFNA2 group (IFNA1, IFNA2, IFNA4, IFNA5, IFNA6, IFNA7, IFNA8, IFNA10, IFNA13, IFNA14, IFNA16, IFNA17, IFNA21, IFNB1) activates IFNAR1/IFNAR2.
- IFNAR1/IFNAR2 binds JAK1/TYK2.
- JAK1/TYK2 activates STAT1/STAT2 by phosphorylation.
- STAT1/STAT2 binds IRF9.
- IRF9 induces expression of OAS1/OAS2/OAS3, ADAR, MX1/MX2 and EIF2AK2.
- RACK1 binds IFNAR1/IFNAR2 and STAT1/STAT2.
- TNFAIP3 inhibits TRAF6.
- NFKB1/RELA induces expression of IL1A/IL1B, IL6 and IL12A/IL12B.
- EIF2AK2 phosphorylates EIF2S1.
- FASLG activates FAS.
- FAS activates FADD.
- FADD activates CASP8.
- CASP8 activates CASP3 and BID.
- BID activates BAX and BAK1.
- RCHY1 inhibits TP53 by ubiquitination.
- TP73 induces expression of BBC3.
- TRADD activates FADD.
- BAD inhibits BCL2 and BCL2L1.
- BCL2 inhibits BAX and BAK1.
- CYCS activates CASP9.
- CASP9 activates CASP3.
- APAF1 activates CASP9.
- CDKN1B inhibits the complex of CCND1 group (CCND1, CCND2, CCND3, CCNE1, CCNE2) + CDK2/CDK4/CDK6.
- IL2 activates IL2RA/IL2RB/IL2RG.
- IL2RA/IL2RB/IL2RG binds JAK1/JAK3.
- JAK1/JAK3 activates STAT3/STAT5A/STAT5B by phosphorylation.
- CD28 indirectly activates PIK3CA group (PIK3CA, PIK3CB, PIK3CD, PIK3R1, PIK3R2, PIK3R3, P3R3URF-PIK3R3).
- PIK3CA group activates Phosphatidylinositol-3,4,5-trisphosphate.
- Phosphatidylinositol-3,4,5-trisphosphate activates AKT3/AKT1/AKT2.
- AKT3/AKT1/AKT2 inhibits GSK3B by phosphorylation.
- CBLB inhibits PIK3CA group by ubiquitination.
- SLAMF1 inhibits and represses expression of IL12A/IL12B.
- FCGR2B inhibits and represses expression of IL12A/IL12B.

Genes
- AKT3 (10000): AKT serine/threonine kinase 3 [K04456; EC 2.7.11.1]
- CDK2 (1017): cyclin dependent kinase 2 [K02206; EC 2.7.11.22]
- CDK4 (1019): cyclin dependent kinase 4 [K02089; EC 2.7.11.22]
- CDK6 (1021): cyclin dependent kinase 6 [K02091; EC 2.7.11.22]
- CDKN1B (1027): cyclin dependent kinase inhibitor 1B [K06624]
- ADAR (103): adenosine deaminase RNA specific [K12968; EC 3.5.4.37]
- CLEC4M (10332): C-type lectin domain family 4 member M [K06563]
- IRF9 (10379): interferon regulatory factor 9 [K04693]
- RACK1 (10399): receptor for activated C kinase 1 [K14753]
- P3R3URF-PIK3R3 (110117499): P3R3URF-PIK3R3 readthrough [K02649]
- CHUK (1147): component of inhibitor of nuclear factor kappa B kinase complex [K04467; EC 2.7.11.10]
- CSNK2A1 (1457): casein kinase 2 alpha 1 [K03097; EC 2.7.11.1]
- CSNK2A2 (1459): casein kinase 2 alpha 2 [K03097; EC 2.7.11.1]
- CSNK2B (1460): casein kinase 2 beta [K03115]
- EIF2S1 (1965): eukaryotic translation initiation factor 2 subunit alpha [K03237]
- AKT1 (207): AKT serine/threonine kinase 1 [K04456; EC 2.7.11.1]
- AKT2 (208): AKT serine/threonine kinase 2 [K04456; EC 2.7.11.1]
- FCGR2B (2213): Fc gamma receptor IIb [K12560]
- TAB2 (23118): TGF-beta activated kinase 1 (MAP3K7) binding protein 2 [K04404]
- FOS (2353): Fos proto-oncogene, AP-1 transcription factor subunit [K04379]
- RIGI (23586): RNA sensor RIG-I [K12646; EC 5.6.2.6]
- RCHY1 (25898): ring finger and CHY zinc finger domain containing 1 [K10144; EC 2.3.2.27]
- BBC3 (27113): BCL2 binding component 3 [K10132]
- CSNK2A3 (283106): casein kinase 2 alpha 3 [K03097; EC 2.7.11.1]
- TBK1 (29110): TANK binding kinase 1 [K05410; EC 2.7.11.10]
- GSK3B (2932): glycogen synthase kinase 3 beta [K03083; EC 2.7.11.26]
- CD209 (30835): CD209 molecule [K06563]
- APAF1 (317): apoptotic peptidase activating factor 1 [K02084]
- HSPA1A (3303): heat shock protein family A (Hsp70) member 1A [K03283]
- HSPA1B (3304): heat shock protein family A (Hsp70) member 1B [K03283]
- HSPA1L (3305): heat shock protein family A (Hsp70) member 1 like [K03283]
- HSPA6 (3310): heat shock protein family A (Hsp70) member 6 [K03283]
- HSPA8 (3312): heat shock protein family A (Hsp70) member 8 [K03283]
- IFNA1 (3439): interferon alpha 1 [K05414]
- IFNA2 (3440): interferon alpha 2 [K05414]
- IFNA4 (3441): interferon alpha 4 [K05414]
- IFNA5 (3442): interferon alpha 5 [K05414]
- IFNA6 (3443): interferon alpha 6 [K05414]
- IFNA7 (3444): interferon alpha 7 [K05414]
- IFNA8 (3445): interferon alpha 8 [K05414]
- IFNA10 (3446): interferon alpha 10 [K05414]
- IFNA13 (3447): interferon alpha 13 [K05414]
- IFNA14 (3448): interferon alpha 14 [K05414]
- IFNA16 (3449): interferon alpha 16 [K05414]
- IFNA17 (3451): interferon alpha 17 [K05414]
- IFNA21 (3452): interferon alpha 21 [K05414]
- IFNAR1 (3454): interferon alpha and beta receptor subunit 1 [K05130]
- IFNAR2 (3455): interferon alpha and beta receptor subunit 2 [K05131]
- IFNB1 (3456): interferon beta 1 [K05415]
- FAS (355): Fas cell surface death receptor [K04390]
- IKBKB (3551): inhibitor of nuclear factor kappa B kinase subunit beta [K07209; EC 2.7.11.10]
- IL1A (3552): interleukin 1 alpha [K04383]
- IL1B (3553): interleukin 1 beta [K04519]
- IL2 (3558): interleukin 2 [K05429]
- IL2RA (3559): interleukin 2 receptor subunit alpha [K05068]
- FASLG (356): Fas ligand [K04389]
- IL2RB (3560): interleukin 2 receptor subunit beta [K05069]
- IL2RG (3561): interleukin 2 receptor subunit gamma [K05070]
- IL6 (3569): interleukin 6 [K05405]
- IL12A (3592): interleukin 12A [K05406]
- IL12B (3593): interleukin 12B [K05425]
- IRAK1 (3654): interleukin 1 receptor associated kinase 1 [K04730; EC 2.7.11.1]
- IRF3 (3661): interferon regulatory factor 3 [K05411]
- IRF7 (3665): interferon regulatory factor 7 [K09447]
- JAK1 (3716): Janus kinase 1 [K11217; EC 2.7.10.2]
- JAK3 (3718): Janus kinase 3 [K11218; EC 2.7.10.2]
- JUN (3725): Jun proto-oncogene, AP-1 transcription factor subunit [K04448]
- CD46 (4179): CD46 molecule [K04007]
- MSN (4478): moesin [K05763]
- MX1 (4599): MX dynamin like GTPase 1 [K14754]
- MX2 (4600): MX dynamin like GTPase 2 [K14754]
- MYD88 (4615): MYD88 innate immune signal transduction adaptor [K04729]
- NFKB1 (4790): nuclear factor kappa B subunit 1 [K02580]
- NFKBIA (4792): NFKB inhibitor alpha [K04734]
- NFKBIB (4793): NFKB inhibitor beta [K02581]
- OAS1 (4938): 2'-5'-oligoadenylate synthetase 1 [K14216; EC 2.7.7.84]
- OAS2 (4939): 2'-5'-oligoadenylate synthetase 2 [K14216; EC 2.7.7.84]
- OAS3 (4940): 2'-5'-oligoadenylate synthetase 3 [K14216; EC 2.7.7.84]
- IRAK4 (51135): interleukin 1 receptor associated kinase 4 [K04733; EC 2.7.11.1]
- RAB9B (51209): RAB9B, member RAS oncogene family [K07900]
- TLR7 (51284): toll like receptor 7 [K05404]
- PIK3CA (5290): phosphatidylinositol-4,5-bisphosphate 3-kinase catalytic subunit alpha [K00922; EC 2.7.1.153]
- PIK3CB (5291): phosphatidylinositol-4,5-bisphosphate 3-kinase catalytic subunit beta [K00922; EC 2.7.1.153]
- PIK3CD (5293): phosphatidylinositol-4,5-bisphosphate 3-kinase catalytic subunit delta [K00922; EC 2.7.1.153]
- PIK3R1 (5295): phosphoinositide-3-kinase regulatory subunit 1 [K02649]
- PIK3R2 (5296): phosphoinositide-3-kinase regulatory subunit 2 [K02649]
- TLR9 (54106): toll like receptor 9 [K10161]
- CYCS (54205): cytochrome c, somatic [K08738]
- MAPK8 (5599): mitogen-activated protein kinase 8 [K04440; EC 2.7.11.24]
- MAPK9 (5601): mitogen-activated protein kinase 9 [K04440; EC 2.7.11.24]
- MAPK10 (5602): mitogen-activated protein kinase 10 [K04440; EC 2.7.11.24]
- EIF2AK2 (5610): eukaryotic translation initiation factor 2 alpha kinase 2 [K16195; EC 2.7.11.1]
- BAD (572): BCL2 associated agonist of cell death [K02158]
- MAVS (57506): mitochondrial antiviral signaling protein [K12648]
- BAK1 (578): BCL2 antagonist/killer 1 [K14021]
- BAX (581): BCL2 associated X, apoptosis regulator [K02159]
- CCND1 (595): cyclin D1 [K04503]
- BCL2 (596): BCL2 apoptosis regulator [K02161]
- RELA (5970): RELA proto-oncogene, NF-kB subunit [K04735]
- BCL2L1 (598): BCL2 like 1 [K04570]
- BID (637): BH3 interacting domain death agonist [K04726]
- IFIH1 (64135): interferon induced with helicase C domain 1 [K12647; EC 5.6.2.6]
- SLAMF1 (6504): signaling lymphocytic activation molecule family member 1 [K06536]
- STAT1 (6772): signal transducer and activator of transcription 1 [K11220]
- STAT2 (6773): signal transducer and activator of transcription 2 [K11221]
- STAT3 (6774): signal transducer and activator of transcription 3 [K04692]
- STAT5A (6776): signal transducer and activator of transcription 5A [K11223]
- STAT5B (6777): signal transducer and activator of transcription 5B [K11224]
- MAP3K7 (6885): mitogen-activated protein kinase kinase kinase 7 [K04427; EC 2.7.11.25]
- TLR2 (7097): toll like receptor 2 [K10159]
- TLR4 (7099): toll like receptor 4 [K10160]
- TNFAIP3 (7128): TNF alpha induced protein 3 [K11859; EC 3.4.19.12]
- TP53 (7157): tumor protein p53 [K04451]
- TP73 (7161): tumor protein p73 [K10148]
- TRAF3 (7187): TNF receptor associated factor 3 [K03174]
- TRAF6 (7189): TNF receptor associated factor 6 [K03175; EC 2.3.2.27]
- TYK2 (7297): tyrosine kinase 2 [K11219; EC 2.7.10.2]
- CASP3 (836): caspase 3 [K02187; EC 3.4.22.56]
- CASP8 (841): caspase 8 [K04398; EC 3.4.22.61]
- CASP9 (842): caspase 9 [K04399; EC 3.4.22.62]
- PIK3R3 (8503): phosphoinositide-3-kinase regulatory subunit 3 [K02649]
- IKBKG (8517): inhibitor of nuclear factor kappa B kinase regulatory subunit gamma [K07210]
- EIF3H (8667): eukaryotic translation initiation factor 3 subunit H [K03247]
- CBLB (868): Cbl proto-oncogene B [K22517; EC 2.3.2.27]
- TRADD (8717): TNFRSF1A associated via death domain [K03171]
- FADD (8772): Fas associated via death domain [K02373]
- CCND2 (894): cyclin D2 [K10151]
- CCND3 (896): cyclin D3 [K10152]
- CCNE1 (898): cyclin E1 [K06626]
- CCNE2 (9134): cyclin E2 [K06626]
- CD3D (915): CD3 delta subunit of T-cell receptor complex [K06450]
- CD3E (916): CD3 epsilon subunit of T-cell receptor complex [K06451]
- CD3G (917): CD3 gamma subunit of T-cell receptor complex [K06452]
- RAB9A (9367): RAB9A, member RAS oncogene family [K07899]
- CD28 (940): CD28 molecule [K06470]
- IKBKE (9641): inhibitor of nuclear factor kappa B kinase subunit epsilon [K07211; EC 2.7.11.10]

Compounds on the reference map, across all species
Phosphatidylinositol-3,4,5-trisphosphate

Network elements
- MV F/H to CD28-PI3K signaling pathway (N00684): (F,H) -> CBLB -| PI3K
- MV V to RIG-I-IRF7/3 signaling pathway (N00685): V -| MDA5 -> MAVS
- MV N to RIG-I-IRF7/3 signaling pathway (N00686): N -> IRF3 => IFNB1
- MV V/C to RIG-I-IRF7/3 signaling pathway (N00687): (V,C) -| IRF3
- MV V/P/C to RIG-I-NFKB signaling pathway (N00689): (V,P,C) -| NFKB
- MV V to TLR7/9-IRF7 signaling pathway (N00691): V -| IRF7
- MV P to TLR2/4-NFKB signaling pathway (N00692): P -> TNFAIP3 -| (TRAF6+TAK1+TAB2)
- MV V/P to IFN signaling pathway (N00693): (V,P) -| JAK1
- MV V/P/C to IFN signaling pathway (N00694): (V,P,C) -| (STAT1+STAT2+IRF9)
- MV V to p73-mediated transcription (N00695): V -| TP73 => BBC3
- MV C to PKR-eIF2alpha signaling pathway (N00696): C -| EIF2AK2
- HV P to p53-mediated transcription (N00697): P -> RCHY1 -| TP53

Diseases
- Measles (H00394)

Drugs
- Interferon alfa (NAMALWA) (JP18)

Related pathways
- Cell cycle; p53 signaling pathway; Ubiquitin mediated proteolysis; Apoptosis; Toll-like receptor signaling pathway; RIG-I-like receptor signaling pathway; JAK-STAT signaling pathway; Th1 and Th2 cell differentiation; T cell receptor signaling pathway

References
- Schneider-Schaulies S and Schneider-Schaulies J. Measles virus-induced immunosuppression. Curr Top Microbiol Immunol 330:243-69 (2009) doi:10.1007/978-3-540-70617-5_12
- Hahm B. Hostile communication of measles virus with host innate immunity and dendritic cells. Curr Top Microbiol Immunol 330:271-87 (2009) doi:10.1007/978-3-540-70617-5_13
- Gerlier D and Valentin H. Measles virus interaction with host cells and impact on innate immunity. Curr Top Microbiol Immunol 329:163-91 (2009) doi:10.1007/978-3-540-70523-9_8
- Schneider-Schaulies S and Dittmer U. Silencing T cells or T-cell silencing: concepts in virus-induced immunosuppression. J Gen Virol 87:1423-38 (2006) doi:10.1099/vir.0.81713-0
- Avota E et al. Cytoskeletal dynamics: concepts in measles virus replication and immunomodulation. Viruses 3:102-17 (2011) doi:10.3390/v3020102
- Jiang Y et al. Host-Pathogen Interactions in Measles Virus Replication and Anti-Viral Immunity. Viruses 8:E308 (2016) doi:10.3390/v8110308
- Pfaller CK and Conzelmann KK. Measles virus V protein is a decoy substrate for IkappaB kinase alpha and prevents Toll-like receptor 7/9-mediated interferon induction. J Virol 82:12365-73 (2008) doi:10.1128/JVI.01321-08
- Yokota S et al. Measles virus P protein suppresses Toll-like receptor signal through up-regulation of ubiquitin-modifying enzyme A20. FASEB J 22:74-83 (2008) doi:10.1096/fj.07-8976com
- Delpeut S et al. Host factors and measles virus replication. Curr Opin Virol 2:773-83 (2012) doi:10.1016/j.coviro.2012.10.008
- Shah M et al. Advances in Antiviral Therapies Targeting Toll-like Receptors. Expert Opin Investig Drugs 25:437-53 (2016) doi:10.1517/13543784.2016.1154040
- Yokota S et al. Measles virus suppresses interferon-alpha signaling pathway: suppression of Jak1 phosphorylation and association of viral accessory proteins, C and V, with interferon-alpha receptor complex. Virology 306:135-46 (2003) doi:10.1016/S0042-6822(02)00026-0
- Takeuchi K et al. Measles virus V protein blocks interferon (IFN)-alpha/beta but not IFN-gamma signaling by inhibiting STAT1 and STAT2 phosphorylation. FEBS Lett 545:177-82 (2003) doi:10.1016/S0014-5793(03)00528-3
- Palosaari H et al. STAT protein interference and suppression of cytokine signal transduction by measles virus V protein. J Virol 77:7635-44 (2003) doi:10.1128/JVI.77.13.7635-7644.2003
- Shaffer JA et al. The C protein of measles virus inhibits the type I interferon response. Virology 315:389-97 (2003) doi:10.1016/S0042-6822(03)00537-3
- Carsillo T et al. hsp72, a host determinant of measles virus neurovirulence. J Virol 80:11031-9 (2006) doi:10.1128/JVI.01438-06
- Zhang X et al. Hsp72 recognizes a P binding motif in the measles virus N protein C-terminus. Virology 337:162-74 (2005) doi:10.1016/j.virol.2005.03.035
- Ke Z et al. Promotion of virus assembly and organization by the measles virus matrix protein. Nat Commun 9:1736 (2018) doi:10.1038/s41467-018-04058-2
- Pfaller CK et al. Measles virus C protein impairs production of defective copyback double-stranded viral RNA and activation of protein kinase R. J Virol 88:456-68 (2014) doi:10.1128/JVI.02572-13
- Sato H et al. Measles virus N protein inhibits host translation by binding to eIF3-p40. J Virol 81:11569-76 (2007) doi:10.1128/JVI.00570-07
- Sion-Vardy N et al. Measles virus: evidence for association with lung cancer. Exp Lung Res 35:701-12 (2009) doi:10.3109/01902140902853176
- Chen M et al. Inhibition of ubiquitination and stabilization of human ubiquitin E3 ligase PIRH2 by measles virus phosphoprotein. J Virol 79:11824-36 (2005) doi:10.1128/JVI.79.18.11824-11836.2005
- Cruz CD et al. Measles virus V protein inhibits p53 family member p73. J Virol 80:5644-50 (2006) doi:10.1128/JVI.02400-05
- Servet-Delprat C et al. Consequences of Fas-mediated human dendritic cell apoptosis induced by measles virus. J Virol 74:4387-93 (2000) doi:10.1128/JVI.74.9.4387-4393.2000
- Kushwah R and Hu J. Dendritic cell apoptosis: regulation of tolerance versus immunity. J Immunol 185:795-802 (2010) doi:10.4049/jimmunol.1000325
- Vidalain PO et al. Measles virus induces functional TRAIL production by human dendritic cells. J Virol 74:556-9 (2000) doi:10.1128/JVI.74.1.556-559.2000
- Vidalain PO et al. Measle virus-infected dendritic cells develop immunosuppressive and cytotoxic activities. Immunobiology 204:629-38 (2001) doi:10.1078/0171-2985-00102
- Engelking O et al. Measles virus-induced immunosuppression in vitro is associated with deregulation of G1 cell cycle control proteins. J Gen Virol 80 ( Pt 7):1599-608 (1999) doi:10.1099/0022-1317-80-7-1599
- Fan Y et al. Breaking Bad: How Viruses Subvert the Cell Cycle. Front Cell Infect Microbiol 8:396 (2018) doi:10.3389/fcimb.2018.00396
- Griffin DE. Measles virus-induced suppression of immune responses. Immunol Rev 236:176-89 (2010) doi:10.1111/j.1600-065X.2010.00925.x
- Avota E et al. Disruption of Akt kinase activation is important for immunosuppression induced by measles virus. Nat Med 7:725-31 (2001) doi:10.1038/89106
- Avota E et al. Measles virus interacts with and alters signal transduction in T-cell lipid rafts. J Virol 78:9552-9 (2004) doi:10.1128/JVI.78.17.9552-9559.2004
- Yanagi Y et al. Measles virus: cellular receptors, tropism and pathogenesis. J Gen Virol 87:2767-79 (2006) doi:10.1099/vir.0.82221-0
- Kerdiles YM et al. Immunosuppression caused by measles virus: role of viral proteins. Rev Med Virol 16:49-63 (2006) doi:10.1002/rmv.486
